# Non-alcoholic fatty liver disease - Homo sapiens (human)
KEGG pathway hsa04932
Organism: Homo sapiens (human) (Eukaryotes > Animals > Mammals > Primates)
Class: Human Diseases > Endocrine and metabolic disease

Non-alcoholic fatty liver disease (NAFLD) represents a spectrum ranging from simple steatosis to more severe steatohepatitis with hepatic inflammation and fibrosis, known as nonalcoholic steatohepatitis (NASH). NASH may further lead to cirrhosis and hepatocellular carcinoma (HCC). This map shows a stage-dependent progression of NAFLD. In the first stage of NAFLD, excess lipid accumulation has been demonstrated. The main cause is the induction of insulin resistance, which leads to a defect in insulin suppression of free fatty acids (FAAs) disposal. In addition, two transcription factors, SREBP-1c and PPAR-alpha, activate key enzymes of lipogenesis and increase the synthesis of FAAs in liver. In the second stage, as a consequence of the progression to NASH, the production of reactive oxygen species (ROS) is enhanced due to oxidation stress through mitochondrial beta-oxidation of fatty acids and endoplamic reticulum (ER) stress, leading to lipid peroxidation. The lipid peroxidation can further cause the production of cytokines (Fas ligand, TNF-alpha, IL-8 and TGF), promoting cell death, inflammation and fibrosis. The activation of JNK, which is induced by ER stress, TNF-alpha and FAAs, is also associated with NAFLD progression. Increased JNK promotes cytokine production and initiation of HCC.

[Interactions and regulation]
TNF activates TNFRSF1A.
TNFRSF1A indirectly activates NFKB1/RELA.
NFKB1/RELA induces expression of IL6.
IL6 activates IL6R.
IL6R indirectly induces expression of SOCS3.
SOCS3 inhibits IRS1/IRS2.
IRS1/IRS2 activates PIK3CA group (PIK3CA, PIK3CB, PIK3CD, PIK3R1, PIK3R2, PIK3R3).
PIK3CA group indirectly activates AKT3/AKT1/AKT2.
AKT3/AKT1/AKT2 inhibits GSK3A/GSK3B by phosphorylation.
INS activates INSR.
INSR activates IRS1/IRS2.
LEP activates LEPR.
LEPR indirectly activates PRKAG2 group (PRKAG2, PRKAG3, PRKAA1, PRKAA2, PRKAB1, PRKAB2, PRKAG1).
D-Glucose activates MLXIP/MLXIPL/MLX.
MLXIP/MLXIPL/MLX induces expression of PKLR.
NR1H3 binds RXRA.
The complex of NR1H3 + RXRA induces expression of SREBF1.
ADIPOQ activates ADIPOR1/ADIPOR2.
ADIPOQ indirectly activates PPARA.
ADIPOR1/ADIPOR2 indirectly activates PRKAG2 group.
PPARA binds RXRA.
Fatty acid indirectly activates PPARA, CDC42, RAC1, TNF, ERN1 and EIF2AK3.
Fatty acid activates FASLG.
TNF indirectly activates MAPK8/MAPK9/MAPK10.
MAPK8/MAPK9/MAPK10 activates ITCH by phosphorylation.
ITCH indirectly activates CASP8.
CASP8 activates BID.
BID indirectly activates CYCS.
CYCS indirectly activates CASP3 and CASP7.
RAC1 activates MAP3K11.
MAP3K11 indirectly activates MAPK8/MAPK9/MAPK10.
MAPK8/MAPK9/MAPK10 activates FOS/JUN.
CDC42 activates MAP3K11.
EIF2AK3 phosphorylates EIF2S1.
EIF2S1 activates ATF4.
ATF4 activates DDIT3.
DDIT3 activates BCL2L11.
BCL2L11 activates BAX.
ERN1 activates TRAF2 and XBP1.
XBP1 induces expression of CEBPA.
TRAF2 activates MAP3K5 and IKBKB.
MAP3K5 activates MAPK8/MAPK9/MAPK10.
IKBKB activates NFKB1/RELA.
NFKB1/RELA induces expression of IL1A/IL1B and TNF.
FASLG activates FAS.
FAS indirectly activates CASP8.

[Genes]
AKT3 (10000): AKT serine/threonine kinase 3 [K04456; EC 2.7.11.1]
BCL2L11 (10018): BCL2 like 11 [K16341]
NDUFC2-KCTD14 (100532726): NDUFC2-KCTD14 readthrough [K03968]
NR1H3 (10062): nuclear receptor subfamily 1 group H member 3 [K08536]
CEBPA (1050): CCAAT enhancer binding protein alpha [K09055]
107984365: cytochrome c oxidase subunit NDUFA4-like [K03948]
UQCR11 (10975): ubiquinol-cytochrome c reductase, complex III subunit XI [K00420]
P3R3URF-PIK3R3 (110117499): P3R3URF-PIK3R3 readthrough [K02649]
COX6B2 (125965): cytochrome c oxidase subunit 6B2 [K02267]
NDUFA11 (126328): NADH:ubiquinone oxidoreductase subunit A11 [K03956]
COX4I1 (1327): cytochrome c oxidase subunit 4I1 [K02263]
COX5B (1329): cytochrome c oxidase subunit 5B [K02265]
COX6A1 (1337): cytochrome c oxidase subunit 6A1 [K02266]
COX6A2 (1339): cytochrome c oxidase subunit 6A2 [K02266]
COX6B1 (1340): cytochrome c oxidase subunit 6B1 [K02267]
COX6C (1345): cytochrome c oxidase subunit 6C [K02268]
COX7A1 (1346): cytochrome c oxidase subunit 7A1 [K02270]
COX7A2 (1347): cytochrome c oxidase subunit 7A2 [K02270]
COX7B (1349): cytochrome c oxidase subunit 7B [K02271]
COX7C (1350): cytochrome c oxidase subunit 7C [K02272]
COX8A (1351): cytochrome c oxidase subunit 8A [K02273]
MAPK14 (1432): mitogen-activated protein kinase 14 [K04441; EC 2.7.11.24]
CYC1 (1537): cytochrome c1 [K00413]
CYP2E1 (1571): cytochrome P450 family 2 subfamily E member 1 [K07415; EC 1.14.14.-]
DDIT3 (1649): DNA damage inducible transcript 3 [K04452]
COX7B2 (170712): cytochrome c oxidase subunit 7B2 [K02271]
EIF2S1 (1965): eukaryotic translation initiation factor 2 subunit alpha [K03237]
AKT1 (207): AKT serine/threonine kinase 1 [K04456; EC 2.7.11.1]
AKT2 (208): AKT serine/threonine kinase 2 [K04456; EC 2.7.11.1]
ERN1 (2081): endoplasmic reticulum to nucleus signaling 1 [K08852; EC 2.7.11.1, 3.1.26.-]
MLXIP (22877): MLX interacting protein [K09113]
FOS (2353): Fos proto-oncogene, AP-1 transcription factor subunit [K04379]
UQCRQ (27089): ubiquinol-cytochrome c reductase complex III subunit VII [K00418]
GSK3A (2931): glycogen synthase kinase 3 alpha [K08822; EC 2.7.11.26]
GSK3B (2932): glycogen synthase kinase 3 beta [K03083; EC 2.7.11.26]
UQCR10 (29796): ubiquinol-cytochrome c reductase, complex III subunit X [K00419]
COX8C (341947): cytochrome c oxidase subunit 8C [K02273]
FAS (355): Fas cell surface death receptor [K04390]
IKBKB (3551): inhibitor of nuclear factor kappa B kinase subunit beta [K07209; EC 2.7.11.10]
IL1A (3552): interleukin 1 alpha [K04383]
IL1B (3553): interleukin 1 beta [K04519]
FASLG (356): Fas ligand [K04389]
IL6 (3569): interleukin 6 [K05405]
IL6R (3570): interleukin 6 receptor [K05055]
CXCL8 (3576): C-X-C motif chemokine ligand 8 [K10030]
INS (3630): insulin [K04526]
INSR (3643): insulin receptor [K04527; EC 2.7.10.1]
IRS1 (3667): insulin receptor substrate 1 [K16172]
JUN (3725): Jun proto-oncogene, AP-1 transcription factor subunit [K04448]
NDUFS7 (374291): NADH:ubiquinone oxidoreductase core subunit S7 [K03940; EC 7.1.1.2]
LEP (3952): leptin [K05424]
LEPR (3953): leptin receptor [K05062]
MAP3K5 (4217): mitogen-activated protein kinase kinase kinase 5 [K04426; EC 2.7.11.25]
MAP3K11 (4296): mitogen-activated protein kinase kinase kinase 11 [K04419; EC 2.7.11.25]
UQCRHL (440567): ubiquinol-cytochrome c reductase hinge protein like [K00416]
MT-CO1 (4512): cytochrome c oxidase subunit I [K02256; EC 7.1.1.9]
MT-CO2 (4513): cytochrome c oxidase subunit II [K02261]
MT-CO3 (4514): cytochrome c oxidase subunit III [K02262]
MT-CYB (4519): cytochrome b [K00412]
ATF4 (468): activating transcription factor 4 [K04374]
NDUFA1 (4694): NADH:ubiquinone oxidoreductase subunit A1 [K03945]
NDUFA2 (4695): NADH:ubiquinone oxidoreductase subunit A2 [K03946]
NDUFA3 (4696): NADH:ubiquinone oxidoreductase subunit A3 [K03947]
COXFA4 (4697): cytochrome c oxidase associated subunit FA4 [K03948]
NDUFA5 (4698): NADH:ubiquinone oxidoreductase subunit A5 [K03949]
NDUFA6 (4700): NADH:ubiquinone oxidoreductase subunit A6 [K03950]
NDUFA7 (4701): NADH:ubiquinone oxidoreductase subunit A7 [K03951]
NDUFA8 (4702): NADH:ubiquinone oxidoreductase subunit A8 [K03952]
NDUFA9 (4704): NADH:ubiquinone oxidoreductase subunit A9 [K03953]
NDUFA10 (4705): NADH:ubiquinone oxidoreductase subunit A10 [K03954]
NDUFAB1 (4706): NADH:ubiquinone oxidoreductase subunit AB1 [K03955]
NDUFB1 (4707): NADH:ubiquinone oxidoreductase subunit B1 [K03957]
NDUFB2 (4708): NADH:ubiquinone oxidoreductase subunit B2 [K03958]
NDUFB3 (4709): NADH:ubiquinone oxidoreductase subunit B3 [K03959]
NDUFB4 (4710): NADH:ubiquinone oxidoreductase subunit B4 [K03960]
NDUFB5 (4711): NADH:ubiquinone oxidoreductase subunit B5 [K03961]
NDUFB6 (4712): NADH:ubiquinone oxidoreductase subunit B6 [K03962]
NDUFB7 (4713): NADH:ubiquinone oxidoreductase subunit B7 [K03963]
NDUFB8 (4714): NADH:ubiquinone oxidoreductase subunit B8 [K03964]
NDUFB9 (4715): NADH:ubiquinone oxidoreductase subunit B9 [K03965]
NDUFB10 (4716): NADH:ubiquinone oxidoreductase subunit B10 [K03966]
NDUFC1 (4717): NADH:ubiquinone oxidoreductase subunit C1 [K03967]
NDUFC2 (4718): NADH:ubiquinone oxidoreductase subunit C2 [K03968]
NDUFS1 (4719): NADH:ubiquinone oxidoreductase core subunit S1 [K03934; EC 7.1.1.2]
NDUFS2 (4720): NADH:ubiquinone oxidoreductase core subunit S2 [K03935; EC 7.1.1.2]
NDUFS3 (4722): NADH:ubiquinone oxidoreductase core subunit S3 [K03936; EC 7.1.1.2]
NDUFV1 (4723): NADH:ubiquinone oxidoreductase core subunit V1 [K03942; EC 7.1.1.2]
NDUFS4 (4724): NADH:ubiquinone oxidoreductase subunit S4 [K03937]
NDUFS5 (4725): NADH:ubiquinone oxidoreductase subunit S5 [K03938]
NDUFS6 (4726): NADH:ubiquinone oxidoreductase subunit S6 [K03939]
NDUFS8 (4728): NADH:ubiquinone oxidoreductase core subunit S8 [K03941; EC 7.1.1.2]
NDUFV2 (4729): NADH:ubiquinone oxidoreductase core subunit V2 [K03943; EC 7.1.1.2]
NDUFV3 (4731): NADH:ubiquinone oxidoreductase subunit V3 [K03944]
NFKB1 (4790): nuclear factor kappa B subunit 1 [K02580]
NDUFA13 (51079): NADH:ubiquinone oxidoreductase subunit A13 [K11353]
MLXIPL (51085): MLX interacting protein like [K09113]
ADIPOR1 (51094): adiponectin receptor 1 [K07297]
PRKAG2 (51422): protein kinase AMP-activated non-catalytic subunit gamma 2 [K07200]
PIK3CA (5290): phosphatidylinositol-4,5-bisphosphate 3-kinase catalytic subunit alpha [K00922; EC 2.7.1.153]
PIK3CB (5291): phosphatidylinositol-4,5-bisphosphate 3-kinase catalytic subunit beta [K00922; EC 2.7.1.153]
PIK3CD (5293): phosphatidylinositol-4,5-bisphosphate 3-kinase catalytic subunit delta [K00922; EC 2.7.1.153]
PIK3R1 (5295): phosphoinositide-3-kinase regulatory subunit 1 [K02649]
PIK3R2 (5296): phosphoinositide-3-kinase regulatory subunit 2 [K02649]
PKLR (5313): pyruvate kinase L/R [K12406; EC 2.7.1.40]
PRKAG3 (53632): protein kinase AMP-activated non-catalytic subunit gamma 3 [K07200]
CYCS (54205): cytochrome c, somatic [K08738]
NDUFB11 (54539): NADH:ubiquinone oxidoreductase subunit B11 [K11351]
PPARA (5465): peroxisome proliferator activated receptor alpha [K07294]
PPARG (5468): peroxisome proliferator activated receptor gamma [K08530]
PRKAA1 (5562): protein kinase AMP-activated catalytic subunit alpha 1 [K07198; EC 2.7.11.31]
PRKAA2 (5563): protein kinase AMP-activated catalytic subunit alpha 2 [K07198; EC 2.7.11.31]
PRKAB1 (5564): protein kinase AMP-activated non-catalytic subunit beta 1 [K07199]
PRKAB2 (5565): protein kinase AMP-activated non-catalytic subunit beta 2 [K07199]
PRKAG1 (5571): protein kinase AMP-activated non-catalytic subunit gamma 1 [K07200]
NDUFA12 (55967): NADH:ubiquinone oxidoreductase subunit A12 [K11352]
MAPK8 (5599): mitogen-activated protein kinase 8 [K04440; EC 2.7.11.24]
MAPK11 (5600): mitogen-activated protein kinase 11 [K04441; EC 2.7.11.24]
MAPK9 (5601): mitogen-activated protein kinase 9 [K04440; EC 2.7.11.24]
MAPK10 (5602): mitogen-activated protein kinase 10 [K04440; EC 2.7.11.24]
MAPK13 (5603): mitogen-activated protein kinase 13 [K04441; EC 2.7.11.24]
COXFA4L2 (56901): cytochrome c oxidase hypoxia associated subunit FA4L2 [K03948]
BAX (581): BCL2 associated X, apoptosis regulator [K02159]
RAC1 (5879): Rac family small GTPase 1 [K04392]
RELA (5970): RELA proto-oncogene, NF-kB subunit [K04735]
RXRA (6256): retinoid X receptor alpha [K08524]
MAPK12 (6300): mitogen-activated protein kinase 12 [K04441; EC 2.7.11.24]
BID (637): BH3 interacting domain death agonist [K04726]
SDHA (6389): succinate dehydrogenase complex flavoprotein subunit A [K00234; EC 1.3.5.1]
SDHB (6390): succinate dehydrogenase complex iron sulfur subunit B [K00235; EC 1.3.5.1]
SDHC (6391): succinate dehydrogenase complex subunit C [K00236]
SDHD (6392): succinate dehydrogenase complex subunit D [K00237]
SREBF1 (6720): sterol regulatory element binding transcription factor 1 [K07197]
MLX (6945): MAX dimerization protein MLX [K09113]
TGFB1 (7040): transforming growth factor beta 1 [K13375]
TNF (7124): tumor necrosis factor [K03156]
TNFRSF1A (7132): TNF receptor superfamily member 1A [K03158]
TRAF2 (7186): TNF receptor associated factor 2 [K03173; EC 2.3.2.27]
UQCRB (7381): ubiquinol-cytochrome c reductase binding protein [K00417]
UQCRC1 (7384): ubiquinol-cytochrome c reductase core protein 1 [K00414]
UQCRC2 (7385): ubiquinol-cytochrome c reductase core protein 2 [K00415]
UQCRFS1 (7386): ubiquinol-cytochrome c reductase, Rieske iron-sulfur polypeptide 1 [K00411; EC 7.1.1.8]
UQCRH (7388): ubiquinol-cytochrome c reductase hinge protein [K00416]
XBP1 (7494): X-box binding protein 1 [K09027]
ADIPOR2 (79602): adiponectin receptor 2 [K07297]
CASP3 (836): caspase 3 [K02187; EC 3.4.22.56]
ITCH (83737): itchy E3 ubiquitin protein ligase [K05632; EC 2.3.2.26]
CASP7 (840): caspase 7 [K04397; EC 3.4.22.60]
CASP8 (841): caspase 8 [K04398; EC 3.4.22.61]
COX4I2 (84701): cytochrome c oxidase subunit 4I2 [K02263]
PIK3R3 (8503): phosphoinositide-3-kinase regulatory subunit 3 [K02649]
IRS2 (8660): insulin receptor substrate 2 [K07187]
SOCS3 (9021): suppressor of cytokine signaling 3 [K04696]
COX7A2L (9167): cytochrome c oxidase subunit 7A2 like [K02270]
ADIPOQ (9370): adiponectin, C1Q and collagen domain containing [K07296]
COX5A (9377): cytochrome c oxidase subunit 5A [K02264]
EIF2AK3 (9451): eukaryotic translation initiation factor 2 alpha kinase 3 [K08860; EC 2.7.11.1]
CDC42 (998): cell division cycle 42 [K04393]

[Compounds on the reference map, across all species]
D-Glucose; Fatty acid

[Diseases]
Metabolic dysfunction-associated steatotic liver disease; Non-alcoholic fatty liver disease (H01333)

[Drugs]
Selonsertib (JAN/USAN/INN); Elafibranor (USAN); Seladelpar lysine (USAN); Saroglitazar (USAN/INN); Saroglitazar magnesium (USAN); Lanifibranor (USAN/INN)

[Related pathways]
Fatty acid biosynthesis; Oxidative phosphorylation; PPAR signaling pathway; Protein processing in endoplasmic reticulum; PI3K-Akt signaling pathway; Apoptosis; TNF signaling pathway; Adipocytokine signaling pathway; Type II diabetes mellitus

[References]
Naik A et al. Genomic aspects of NAFLD pathogenesis. Genomics 102:84-95 (2013) doi:10.1016/j.ygeno.2013.03.007
Malaguarnera M et al. Molecular mechanisms involved in NAFLD progression. J Mol Med (Berl) 87:679-95 (2009) doi:10.1007/s00109-009-0464-1
Seki E et al. A liver full of JNK: signaling in regulation of cell function and disease pathogenesis, and clinical approaches. Gastroenterology 143:307-20 (2012) doi:10.1053/j.gastro.2012.06.004
Tilg H and Moschen AR. Evolution of inflammation in nonalcoholic fatty liver disease: the multiple parallel hits hypothesis. Hepatology 52:1836-46 (2010) doi:10.1002/hep.24001
Larter CZ and Farrell GC. Insulin resistance, adiponectin, cytokines in NASH: Which is the best target to treat? J Hepatol 44:253-61 (2006) doi:10.1016/j.jhep.2005.11.030
Farrell GC et al. NASH is an Inflammatory Disorder: Pathogenic, Prognostic and Therapeutic Implications. Gut Liver 6:149-71 (2012) doi:10.5009/gnl.2012.6.2.149
Shapiro H et al. The therapeutic potential of long-chain omega-3 fatty acids in nonalcoholic fatty liver disease. Clin Nutr 30:6-19 (2011) doi:10.1016/j.clnu.2010.06.001
Hotamisligil GS. Endoplasmic reticulum stress and the inflammatory basis of metabolic disease. Cell 140:900-17 (2010) doi:10.1016/j.cell.2010.02.034
Parekh S and Anania FA. Abnormal lipid and glucose metabolism in obesity: implications for nonalcoholic fatty liver disease. Gastroenterology 132:2191-207 (2007) doi:10.1053/j.gastro.2007.03.055
Schattenberg JM et al. JNK1 but not JNK2 promotes the development of steatohepatitis in mice. Hepatology 43:163-72 (2006) doi:10.1002/hep.20999
Leung TM and Nieto N. CYP2E1 and oxidant stress in alcoholic and non-alcoholic fatty liver disease. J Hepatol 58:395-8 (2013) doi:10.1016/j.jhep.2012.08.018
Zafrani ES. Non-alcoholic fatty liver disease: an emerging pathological spectrum. Virchows Arch 444:3-12 (2004) doi:10.1007/s00428-003-0943-7
Feldstein AE et al. Hepatocyte apoptosis and fas expression are prominent features of human nonalcoholic steatohepatitis. Gastroenterology 125:437-43 (2003) doi:10.1016/S0016-5085(03)00907-7
Begriche K et al. Mitochondrial dysfunction in NASH: causes, consequences and possible means to prevent it. Mitochondrion 6:1-28 (2006) doi:10.1016/j.mito.2005.10.004
Leonarduzzi G et al. The lipid peroxidation end product 4-hydroxy-2,3-nonenal up-regulates transforming growth factor beta1 expression in the macrophage lineage: a link between oxidative injury and fibrosclerosis. FASEB J 11:851-7 (1997) PMID:9285483
Malhi H and Kaufman RJ. Endoplasmic reticulum stress in liver disease. J Hepatol 54:795-809 (2011) doi:10.1016/j.jhep.2010.11.005
Mantena SK et al. Mitochondrial dysfunction and oxidative stress in the pathogenesis of alcohol- and obesity-induced fatty liver diseases. Free Radic Biol Med 44:1259-72 (2008) doi:10.1016/j.freeradbiomed.2007.12.029
Serviddio G et al. Mitochondrial involvement in non-alcoholic steatohepatitis. Mol Aspects Med 29:22-35 (2008) doi:10.1016/j.mam.2007.09.014
Begriche K et al. Mitochondrial adaptations and dysfunctions in nonalcoholic fatty liver disease. Hepatology 58:1497-507 (2013) doi:10.1002/hep.26226
